# B lymphocyte
Organism: Homo sapiens
Source: LRdb, cell type

Members (7):
CCR2, CCR5, CCR6, CCR7, CCR8, CXCR3, CXCR5